Pathway figure: Molecular mechanisms underlying GOLPH3 function in human cancer
Paper: Oncogenic Roles of GOLPH3 in the Physiopathology of Cancer. Stefano Sechi, et al. Int J Mol Sci. 2020 Feb;21(3):933. PMC7037725, F1
Automatic matches of the figure's words to Homo sapiens gene names (unchecked): PITPNC1, GOLPH3, MYO18A, RAB1B, RHOA, EGFR, MTOR, STAT3, JAK2, CTNNB1

Caption: Molecular mechanisms underlying GOLPH3 function in human cancer. (a) Altered Golgi-to-PM trafficking. Recruitment of the PI(4)P-binding protein GOLPH3 at the trans-Golgi network (TGN), requires the PITPNC1/RAB1B network. Overactivation of the GOLPH3/MYO18A pathway leads to Golgi extension and enhanced vesicle release, resulting in the massive secretion of growth factors and matrix metalloproteases, which are responsible for cancer malignancy. (b) GOLPH3 role in Golgi-protein glycosylation. GOLPH3 is involved in COPI-mediated retrograde trafficking of several Golgi glycosyltransferases (GT). GOLPH3 protein binds to sialyltransferases (Sia T); its overexpression results in enhanced α2,6-sialylation of β1-integrins. Altered glycosylation affects integrin-mediated signaling pathway, leading to activation of FAK (focal adhesion kinase) and RhoA-dependent actin cytoskeleton reorganization and cell migration. (c) GOLPH3 is required for Golgi ribbon reorganization in response to DNA damage. DNA damage, induced by treatment with drugs and ionizing radiation, leads to activation of the DNA damage protein kinase (DNA-PK) that phosphorylates GOLPH3 on T143 and T148 residues. In turn, phosphorylation of GOLPH3 increases its interaction with MYO18A and its tensile force on the Golgi, leading to fragmentation of Golgi membranes and their dispersal throughout the cytoplasm. Massive Golgi fragmentation has been correlated to tumor development and maintenance since it is linked to cell survival and resistance to killing by DNA-damaging agents. (d) Relationship between GOLPH3 oncogenic activity and endocytic trafficking. GOLPH3 associates with the retromer complex subunit Vps35 to regulate recycling of several transmembrane receptors including the Wnt chaperone Wntless (Wls). In glioma cell lines, GOLPH3 overexpression increases Wls recycling and Wnt secretion, leading to abnormal Wnt/β-catenin signaling. GOLPH3 oncogenic activity in endocytic trafficking is responsible for a prolonged EGFR signaling. GOLPH3 binds to Rab5 and inhibits its activation on early endosome. High levels of GOLPH3 protein impair Rab5-mediated endocytosis and degradation of EGFR. As a result, overactivation of downstream signaling pathways such as PI3K/AKT/mTOR and JAK2/STAT3 promote cell proliferation and tumor transformation.
